Organism: Homo sapiens
Type: enzyme
EC: 1.5.1.6
Location: Cytoplasm
General function: Involved in formyltetrahydrofolate dehydrogenase activity
Domains: PP-binding (PF00550), Aldedh (PF00171), Formyl_trans_N (PF00551), Formyl_trans_C (PF02911)

Reactions
reaction R00941 (experimental data)

Pathways
Folate malabsorption, hereditary (SMP00724); Methotrexate Action Pathway (SMP00432); Methylenetetrahydrofolate Reductase Deficiency (MTHFRD) (SMP00543); One carbon pool by folate (map00670); One carbon pool by folate (map00670)

Associated metabolites
Tetrahydrofolic acid; 10-Formyltetrahydrofolate; NADP; NADPH; Carbon dioxide; Water; Hydrogen Ion

Gene Ontology
Biological process: biosynthetic process; one-carbon metabolic process; methylation; 10-formyltetrahydrofolate catabolic process
Cellular component: mitochondrion
Component: cytoplasm; intracellular part; cell part
Function: catalytic activity; formyltetrahydrofolate dehydrogenase activity; hydroxymethyl-, formyl- and related transferase activity; glycine hydroxymethyltransferase activity; oxidoreductase activity; transferase activity; binding; cofactor binding; transporter activity; substrate-specific transporter activity; acyl carrier activity; transferase activity, transferring one-carbon groups; methyltransferase activity; oxidoreductase activity, acting on the ch-nh group of donors; oxidoreductase activity, acting on the ch-nh group of donors, nad or nadp as acceptor
Molecular function: formyltetrahydrofolate dehydrogenase activity; hydroxymethyl-, formyl- and related transferase activity; methyltransferase activity; oxidoreductase activity, acting on the aldehyde or oxo group of donors, NAD or NADP as acceptor; catalytic activity
Process: metabolic process; cellular metabolic process; biosynthetic process; oxidation reduction; cellular aromatic compound metabolic process; folic acid and derivative metabolic process; tetrahydrofolate metabolic process; one-carbon metabolic process; 10-formyltetrahydrofolate metabolic process; 10-formyltetrahydrofolate catabolic process

References
PMID 19413330, PMID 17974005, PMID 16959974

Protein: Cytosolic 10-formyltetrahydrofolate dehydrogenase (gene ALDH1L1, UniProt O75891, HMDBP00937, locus 3q21.3); also called 10-FTHFDH, Aldehyde dehydrogenase family 1 member L1, FDH